# FXR1-FXR2 RNA-binding complex
Organism: Homo sapiens
Complex Portal accession: CPX-8342
Assembly: Heterodimer

mRNA binding complex that play a critical role in mRNA metabolism, regulating alternative mRNA splicing, mRNA stability, mRNA dendritic transport and postsynaptic local protein synthesis of target mRNAs. Undergoes liquid-liquid phase separation on binding to target mRNAs leading to their assembly into cytoplasmic membrane‐less ribonucleoprotein stress granules that both concentrates mRNAs with associated regulatory factors and also sequesters them in the cytoplasm preventing nuclear functions such as alternative splicing, transcriptional regulation or mRNA processing.

Gene Ontology: cytoplasmic stress granule (GO:0010494); regulation of mRNA metabolic process (GO:1903311); mRNA binding (GO:0003729)

Components:
FXR1 (RNA-binding protein FXR1, UniProt P51114), 1 copy
FXR2 (RNA-binding protein FXR2, UniProt P51116), 1 copy

Evidence: biological system reconstruction evidence based on paralogy evidence used in manual assertion (ECO:0005546)
References: PMID 30765518, PMID 17850748, PMID 7489725, PMID 32878499